Coenzyme A biosynthesis in Mycoplasmoides pneumoniae (strain ATCC 29342 / M129 / Subtype 1) (Mycoplasma pneumoniae)

Class: Cofactor biosynthesis

Sub-pathway: CoA from (R)-pantothenate
Step 5 of 5: Dephospho-CoA kinase, gene coaE (MPN_382), UniProt P75400, EC 2.7.1.24
  3'-dephospho-CoA + ATP = ADP + CoA + H(+) [RHEA:18245]
  Location: Cytoplasm
  Function: Catalyzes the phosphorylation of the 3'-hydroxyl group of dephosphocoenzyme A to form coenzyme A.
  Evidence for the pathway: by sequence model
